UBE2E1: innate immunity interactions
Curated in InnateDB. Organism: Homo sapiens.

Complex of 3 interactors (ubiquitination reaction; BIRC2 as enzyme, BIRC2 as enzyme target, UBE2E1 as enzyme). enzymatic study, PMID 14960576
Complex of 3 interactors (ubiquitination reaction; BIRC3 as enzyme, BIRC3 as enzyme target, UBE2E1 as enzyme). enzymatic study, PMID 14960576